Pde4d (phosphodiesterase 4D, cAMP specific)
Mus musculus, PhosphoSitePlus regulatory sites

Protein type: EC 3.1.4.53; Nucleotide Metabolism - purine; Phosphodiesterase
UniProt: Q01063

Modified sites with a known effect (2):
- S136 phosphorylation: SFLYRSDsDYDLSPK | function: phosphorylation; enzymatic activity, induced | note: regulates CAMP concentration and insulin secretion, regulates phosphorylation of CRTCs | PMID 25918234
- S141 phosphorylation: SDSDYDLsPKSMSRN | function: phosphorylation; enzymatic activity, induced | note: regulates CAMP concentration and insulin secretion, regulates phosphorylation of CRTCs | PMID 25918234
